Valine, leucine, and isoleucine metabolism in Homo sapiens
Subsystem of Swainston2016 - Reconstruction of human metabolic network (Recon 2.2) (BioModels MODEL1603150001), a genome-scale metabolic model of Homo sapiens. It holds 41 reactions and 37 genes.

1. isoleucine transaminase (ILETA), EC 2.6.1.42
   2-oxoglutarate(2-) + L-isoleucine <=> L-glutamate(1-) + 3-methyl-2-oxovalerate  (cytoplasm)
   Genes: BCAT1 [HGNC:976]
   Evidence: PMID 6933702, 9165094

2. leucine transaminase (LEUTA), EC 2.6.1.6
   2-oxoglutarate(2-) + L-leucine <=> L-glutamate(1-) + 4-methyl-2-oxopentanoate  (cytoplasm)
   Genes: BCAT1 [HGNC:976]
   Evidence: PMID 6933702, 9165094

3. RE1266 (RE1266C), EC 1.13.11
   dioxygen + 4-methyl-2-oxopentanoate => carbon dioxide + 3-hydroxyisovaleric acid  (cytoplasm)
   Evidence: PMID 11027593

4. RE2292 (RE2292C), EC 1.1.1, 1.1.1.345
   NAD(1-) + (R)-2-hydroxy-4-methylpentanoate <=> proton + NADH(2-) + 4-methyl-2-oxopentanoate  (cytoplasm)
   Evidence: PMID 6434570, 6688766

5. valine transaminase (VALTA), EC 2.6.1.42
   2-oxoglutarate(2-) + L-valine <=> L-glutamate(1-) + 3-methyl-2-oxobutanoate  (cytoplasm)
   Genes: BCAT1 [HGNC:976]
   Evidence: PMID 6933702, 9165094

6. Methylmalonyl-CoA decarboxylase (MMCD), EC 4.1.1.9
   proton + (S)-methylmalonyl-CoA(5-) => carbon dioxide + propionyl-CoA(4-)  (cytoplasm)
   Genes: MLYCD [HGNC:7150]
   Evidence: PMID 12123667, 12955715

7. Methylmalonyl-CoA decarboxylase, peroxisomal (MMCDp), EC 4.1.1.9
   proton + (S)-methylmalonyl-CoA(5-) => carbon dioxide + propionyl-CoA(4-)  (peroxisome)
   Genes: MLYCD [HGNC:7150]
   Evidence: PMID 12123667, 12955715
   Note: JLR peroxisomal isoform - NCD

8. L-3-aminoisobutyrate transaminase, mitochondrial (3AIBTm), EC 2.6.19.4
   2-methyl-3-oxopropanoate + L-glutamate(1-) <=> 2-oxoglutarate(2-) + (S)-3-aminoisobutyric acid  (mitochondrion)

9. isoleucine transaminase, mitochondrial (ILETAm), EC 2.6.1.42
   2-oxoglutarate(2-) + L-isoleucine <=> L-glutamate(1-) + 3-methyl-2-oxovalerate  (mitochondrion)
   Genes: BCAT2 [HGNC:977]
   Evidence: PMID 6933702, 9165094

10. 2-oxoisovalerate dehydrogenase (acylating; 3-methyl-2-oxopentanoate), mitochondrial (OIVD3m), EC 1.8.1.4
   coenzyme A(4-) + NAD(1-) + 3-methyl-2-oxovalerate => carbon dioxide + NADH(2-) + 2-methylbutanoyl-CoA(4-)  (mitochondrion)
   Genes: DBT [HGNC:2698] and HGNC:HGNC:987 and BCKDHA [HGNC:986] and HGNC:HGNC:2898 or DBT [HGNC:2698] and HGNC:HGNC:2898 and HGNC:HGNC:987 and BCKDHA [HGNC:986]
   Evidence: PMID 1429740, 2914958

11. acyl-CoA dehydrogenase (2-methylbutanoyl-CoA), mitochondrial (ACOAD10m), EC 1.3.99.12
   2-methylbutanoyl-CoA(4-) + FAD => 2-methylcrotonoyl-CoA(4-) + FADH2(2-)  (mitochondrion)
   Genes: ACADM [HGNC:89] or ACADSB [HGNC:91]
   Evidence: PMID 11013134

12. 2-Methylprop-2-enoyl-CoA (2-Methylbut-2-enoyl-CoA), mitochondrial (ECOAH9m), EC 4.2.1.17
   water + 2-methylcrotonoyl-CoA(4-) <=> (2S,3S)-3-hydroxy-2-methylbutanoyl-CoA(4-)  (mitochondrion)
   Genes: ECHS1 [HGNC:3151] or (HADHA [HGNC:4801] and HADHB [HGNC:4803])
   Evidence: PMID 9073515
   Note: MM. based on assigned short chain enoyl-CoA hydratase activity

13. 3-hydroxyacyl-CoA dehydrogenase (2-Methylacetoacetyl-CoA), mitochondrial (HACD9m), EC 1.1.1.35
   NAD(1-) + (2S,3S)-3-hydroxy-2-methylbutanoyl-CoA(4-) <=> proton + NADH(2-) + 2-methylacetoacetyl-CoA(4-)  (mitochondrion)
   Genes: EHHADH [HGNC:3247] or HADH [HGNC:4799] or HSD17B10 [HGNC:4800]
   Evidence: PMID 12872843
   Note: MM. inborn deficiency enzyme causes accumulation of substrate 3-hydroxy-2-methylbutyric acid

14. acetyl-CoA C-acetyltransferase, mitochondrial (ACACT10m), EC 2.3.1.9
   coenzyme A(4-) + 2-methylacetoacetyl-CoA(4-) <=> acetyl-CoA(4-) + propionyl-CoA(4-)  (mitochondrion)
   Genes: HADHB [HGNC:4803] or ACAA2 [HGNC:83] or ACAT1 [HGNC:93]
   Evidence: PMID 676035
   Note: MM. 2-Methyl-3-acetoacetyl-CoA excreted into urine for patients with disease deficiency

15. Propionyl-CoA carboxylase, mitochondrial (PPCOACm), EC 6.4.1.3
   propionyl-CoA(4-) + ATP(4-) + hydrogencarbonate => proton + ADP(3-) + hydrogenphosphate + (S)-methylmalonyl-CoA(5-)  (mitochondrion)
   Genes: PCCA [HGNC:8653] and PCCB [HGNC:8654]
   Evidence: PMID 3460076, 8188292

16. methylcrotonoyl-CoA carboxylase, mitochondrial (MCCCrm), EC 6.4.1.4
   ATP(4-) + hydrogencarbonate + 3-methylbut-2-enoyl-CoA(4-) <=> proton + ADP(3-) + hydrogenphosphate + trans-3-methylglutaconyl-CoA(5-)  (mitochondrion)
   Genes: MCCC1 [HGNC:6936] and MCCC2 [HGNC:6937]
   Evidence: PMID 11181649, 11406611

17. methylglutaconyl-CoA hydratase (reversible), mitochondrial (MGCHrm), EC 4.2.1.18
   water + trans-3-methylglutaconyl-CoA(5-) <=> (3S)-3-hydroxy-3-methylglutaryl-CoA  (mitochondrion)
   Genes: AUH [HGNC:890]
   Evidence: PMID 12434311, 3082934

18. RE2453 (RE2453M), EC 6.4.1.4
   ATP(4-) + hydrogencarbonate + 2-methylcrotonoyl-CoA(4-) <=> proton + ADP(3-) + hydrogenphosphate + 2-methylglutaconyl-CoA  (mitochondrion)
   Genes: MCCC1 [HGNC:6936] or MCCC2 [HGNC:6937]
   Evidence: PMID 7059658

19. RE2454 (RE2454M), EC 6.4.1.4
   water + 2-methylglutaconyl-CoA <=> proton + coenzyme A(4-) + 2-methylglutaconic acid  (mitochondrion)
   Genes: MCCC1 [HGNC:6936] or MCCC2 [HGNC:6937]
   Evidence: PMID 7059658

20. methylmalonate-semialdehyde dehydrogenase (MMSAD1m), EC 1.2.1.27
   coenzyme A(4-) + NAD(1-) + 2-methyl-3-oxopropanoate => carbon dioxide + NADH(2-) + propionyl-CoA(4-)  (mitochondrion)
   Genes: ALDH6A1 [HGNC:7179]
   Evidence: PMID 10947204, 1527093
   Note: TV Also converts propanal to propanoyl-CoA

21. 3-hydroxyisobutyrate dehydrogenase, mitochondrial (HIBDm), EC 1.1.1.31
   NAD(1-) + 3-hydroxy-2-isobutyrate <=> proton + NADH(2-) + 2-methyl-3-oxopropanoate  (mitochondrion)
   Genes: HIBADH [HGNC:4907]
   Evidence: PMID 7527207

22. malonate-semialdehyde dehydrogenase (acetylating), mitochondrial (MMTSADm), EC 1.2.1.18
   coenzyme A(4-) + NAD(1-) + 2-methyl-3-oxopropanoate => proton + NADH(2-) + (R)-methylmalonyl-CoA(5-)  (mitochondrion)
   Evidence: PMID 1527093
   Note: MM. biochemical activity measured in rat, sequence similarity found in human

23. methylmalonyl-CoA epimerase/racemase (MMEm), EC 5.1.99.1
   (R)-methylmalonyl-CoA(5-) <=> (S)-methylmalonyl-CoA(5-)  (mitochondrion)
   Genes: MCEE [HGNC:16732]
   Evidence: PMID 11481338

24. Methylmalonyl-CoA decarboxylase, mitochondrial (MMCDm), EC 4.1.1.9
   proton + (S)-methylmalonyl-CoA(5-) => carbon dioxide + propionyl-CoA(4-)  (mitochondrion)
   Genes: MLYCD [HGNC:7150]
   Evidence: PMID 12123667, 12955715
   Note: JLR mitochondrial isoform - NCD

25. (S)-Methylmalonyl-CoA hydrolase Propanoate metabolism EC:3.1.2.17 (r0571)
   water + (S)-methylmalonyl-CoA(5-) <=> proton + coenzyme A(4-) + methylmalonic acid  (mitochondrion)
   Evidence: PMID 3071714, 6885824

26. (S)-Methylmalonate semialdehyde:NAD+ oxidoreductase Valine, leucine and isoleucine degradation EC:1.2.1.3 (r0643)
   water + NAD(1-) + 2-methyl-3-oxopropanoate <=> 2 proton + NADH(2-) + methylmalonic acid  (mitochondrion)
   Genes: ALDH3A2 [HGNC:403] or ALDH2 [HGNC:404] or ALDH1B1 [HGNC:407] or ALDH9A1 [HGNC:412] or ALDH7A1 [HGNC:877]
   Evidence: PMID 10947204, 10989432, 1527093, 16683190, 8120000, 8155713, 8634152, 9787093

27. 2-oxoisovalerate dehydrogenase (acylating; 4-methyl-2-oxopentaoate), mitochondrial (OIVD1m), EC 1.8.1.4
   coenzyme A(4-) + NAD(1-) + 4-methyl-2-oxopentanoate => carbon dioxide + NADH(2-) + isovaleryl-CoA(4-)  (mitochondrion)
   Genes: DBT [HGNC:2698] and HGNC:HGNC:987 and BCKDHA [HGNC:986] and HGNC:HGNC:2898 or DBT [HGNC:2698] and HGNC:HGNC:2898 and HGNC:HGNC:987 and BCKDHA [HGNC:986]
   Evidence: PMID 1429740, 2914958

28. acyl-CoA dehydrogenase (isovaleryl-CoA), mitochondrial (ACOAD8m), EC 1.3.99.10
   FAD + isovaleryl-CoA(4-) => FADH2(2-) + 3-methylbut-2-enoyl-CoA(4-)  (mitochondrion)
   Genes: IVD [HGNC:6186]
   Evidence: PMID 9214289

29. 3-Methylbutanoyl-CoA:(acceptor) 2,3-oxidoreductase Valine, leucine and isoleucine degradation EC:1.3.99.10 (r0655)
   isovaleryl-CoA(4-) + coenzyme Q10 => 3-methylbut-2-enoyl-CoA(4-) + ubiquinol-10  (mitochondrion)
   Genes: IVD [HGNC:6186]
   Evidence: PMID 3597357, 9214289

30. 2-oxoisovalerate dehydrogenase (acylating; 3-methyl-2-oxobutanoate), mitochondrial (OIVD2m), EC 1.8.1.4
   coenzyme A(4-) + NAD(1-) + 3-methyl-2-oxobutanoate => carbon dioxide + NADH(2-) + isobutyryl-CoA(4-)  (mitochondrion)
   Genes: DBT [HGNC:2698] and HGNC:HGNC:987 and BCKDHA [HGNC:986] and HGNC:HGNC:2898 or DBT [HGNC:2698] and HGNC:HGNC:2898 and HGNC:HGNC:987 and BCKDHA [HGNC:986]
   Evidence: PMID 1429740, 2914958

31. acyl-CoA dehydrogenase (isobutyryl-CoA), mitochondrial (ACOAD9m), EC 1.3.99.12
   FAD + isobutyryl-CoA(4-) => FADH2(2-) + methacrylyl-CoA  (mitochondrion)
   Genes: ACAD8 [HGNC:87] or ACADM [HGNC:89]
   Evidence: PMID 11013134

32. 3-hydroxyacyl-CoA dehydratase (3-hydroxyisobutyryl-CoA) (mitochondria) (ECOAH12m), EC 4.2.1.17
   water + methacrylyl-CoA <=> 3-hydroxy-2-methylpropanoyl-CoA  (mitochondrion)
   Genes: ECHS1 [HGNC:3151] or (HADHA [HGNC:4801] and HADHB [HGNC:4803])
   Evidence: PMID 9073515
   Note: MM. based on assigned short chain enoyl-CoA hydratase activity

33. 3-hydroxyisobutyryl-CoA hydrolase, mitochondrial (3HBCOAHLm), EC 3.1.2.4
   water + 3-hydroxy-2-methylpropanoyl-CoA => proton + coenzyme A(4-) + 3-hydroxy-2-isobutyrate  (mitochondrion)
   Evidence: PMID 8824301

34. RE3326 (RE3326M)
   isobutyryl-CoA(4-) + dihydrolipoamide <=> coenzyme A(4-) + S(8)-(2-methylpropanoyl)dihydrolipoamide  (mitochondrion)
   Genes: BCKDHB [HGNC:987]
   Evidence: PMID 2699399, 9665099

35. (S)-3-Hydroxyisobutyryl-CoA hydro-lyase Valine, leucine and isoleucine degradation EC:4.2.1.17 (r0669)
   water + methacrylyl-CoA => 3-hydroxy-2-methylpropanoyl-CoA(4-)  (mitochondrion)
   Genes: ECHS1 [HGNC:3151] and EHHADH [HGNC:3247] and HADHA [HGNC:4801]
   Evidence: PMID 10671535, 12467702

36. 2-Methylpropanoyl-CoA:oxygen 2,3-oxidoreductase Valine, leucine and isoleucine degradation EC:1.3.99.2 (r0560)
   isobutyryl-CoA(4-) + coenzyme Q10 => methacrylyl-CoA + ubiquinol-10  (mitochondrion)
   Genes: ACADS [HGNC:90]
   Evidence: PMID 12855692, 3597357, 6401712, 6874697

37. methylmalonyl-CoA mutase (MMMm), EC 5.4.99.2
   (R)-methylmalonyl-CoA(5-) <=> succinyl-CoA(5-)  (mitochondrion)
   Genes: MMUT [HGNC:7526]
   Evidence: PMID 8990001

38. 3-oxoacid CoA-transferase (OCOAT1m), EC 2.8.3.5
   acetoacetate + succinyl-CoA(5-) => acetoacetyl-CoA(4-) + succinate(2-)  (mitochondrion)
   Genes: OXCT2 [HGNC:18606] or OXCT1 [HGNC:8527]
   Evidence: PMID 10964512, 11756565

39. (S)-2-methylbutanoyl-CoA:acceptor 2,3-oxidoreductase Valine, leucine and isoleucine degradation EC:1.3.99.12 (r0603)
   2-methylbutanoyl-CoA(4-) + coenzyme Q10 => 2-methylcrotonoyl-CoA(4-) + ubiquinol-10  (mitochondrion)
   Genes: ACADSB [HGNC:91]
   Evidence: PMID 6401712

40. leucine transaminase, mitochondrial (LEUTAm), EC 2.6.1.6
   2-oxoglutarate(2-) + L-leucine <=> L-glutamate(1-) + 4-methyl-2-oxopentanoate  (mitochondrion)
   Genes: BCAT2 [HGNC:977]
   Evidence: PMID 6933702, 9165094

41. valine transaminase, mitochondiral (VALTAm), EC 2.6.1.42
   2-oxoglutarate(2-) + L-valine <=> L-glutamate(1-) + 3-methyl-2-oxobutanoate  (mitochondrion)
   Genes: BCAT2 [HGNC:977]
   Evidence: PMID 6933702, 9165094

Genes: HADHB, ACAA2, ACAT1, ACADM, ACADSB, IVD, ACAD8, ECHS1, HADHA, EHHADH, HADH, HSD17B10, HIBADH, BCAT1, BCAT2, MCCC1, MCCC2, AUH, MLYCD, MCEE, MMUT, ALDH6A1, OXCT2, OXCT1, DBT, HGNC:HGNC:987, BCKDHA, HGNC:HGNC:2898, PCCA, PCCB, ACADS, ALDH3A2, ALDH2, ALDH1B1, ALDH9A1, ALDH7A1, BCKDHB